PCDHA8 (Homo sapiens): relations recorded in Comparative Toxicogenomics Database
Gene-to-gene relations here were derived automatically, often by joining two papers through a shared chemical. They need not mean that one gene acts on the other.

PCDHA8 is affected by CGP 52608 [PMID 28238834]; aflatoxin B1 [PMID 27153756]; amosite asbestos [PMID 29626692]; crocidolite asbestos [PMID 29626692]; permethrin [PMID 37047231].
PCDHA8 is in a complex with RORA.